RHEA:18461: 1-alkylglycerophosphocholine O-acetyltransferase

Enzyme classification: EC 2.3.1.67, 1-alkylglycerophosphocholine O-acetyltransferase
Equation: a 1-O-alkyl-sn-glycero-3-phosphocholine + acetyl-CoA = a 1-O-alkyl-2-acetyl-sn-glycero-3-phosphocholine + CoA
Left side:
- a 1-O-alkyl-sn-glycero-3-phosphocholine [1-alkyl-sn-glycero-3-phosphocholine]: CHEBI:30909; formula C8H19NO6PR, charge 0; SMILES *OC[C@@H](O)COP(=O)([O-])OCC[N+](C)(C)C
- acetyl-CoA [acetyl-CoA(4−)]: CHEBI:57288; formula C23H34N7O17P3S, charge -4; SMILES CC(=O)SCCNC(=O)CCNC(=O)[C@H](O)C(C)(C)COP(=O)([O-])OP(=O)([O-])OC[C@H]1O[C@@H](n2cnc3c(N)ncnc32)[C@H](O)[C@@H]1OP(=O)([O-])[O-]
Right side:
- a 1-O-alkyl-2-acetyl-sn-glycero-3-phosphocholine [2-acetyl-1-alkyl-sn-glycero-3-phosphocholine]: CHEBI:36707; formula C10H21NO7PR, charge 0; SMILES *OC[C@H](COP(=O)([O-])OCC[N+](C)(C)C)OC(C)=O
- CoA [coenzyme A(4−)]: CHEBI:57287; formula C21H32N7O16P3S, charge -4; SMILES CC(C)(COP(=O)([O-])OP(=O)([O-])OC[C@H]1O[C@@H](n2cnc3c(N)ncnc32)[C@H](O)[C@@H]1OP(=O)([O-])[O-])[C@@H](O)C(=O)NCCC(=O)NCCS
Reaction SMILES (left to right): *OC[C@@H](O)COP(=O)([O-])OCC[N+](C)(C)C.CC(=O)SCCNC(=O)CCNC(=O)[C@H](O)C(C)(C)COP(=O)([O-])OP(=O)([O-])OC[C@H]1O[C@@H](N2C=NC3=C2N=CN=C3N)[C@H](O)[C@@H]1OP(=O)([O-])[O-]>>*OC[C@H](COP(=O)([O-])OCC[N+](C)(C)C)OC(C)=O.CC(C)(COP(=O)([O-])OP(=O)([O-])OC[C@H]1O[C@@H](N2C=NC3=C2N=CN=C3N)[C@H](O)[C@@H]1OP(=O)([O-])[O-])[C@@H](O)C(=O)NCCC(=O)NCCS
Status: approved, chemically balanced.
Gene Ontology function: GO:0047192 1-alkylglycerophosphocholine O-acetyltransferase activity
Cross-references: MetaCyc 2.3.1.67-RXN; KEGG R03437
Specific form of: a 1-O-alkyl-sn-glycero-3-phosphocholine + an acyl-CoA = a 1-O-alkyl-2-acyl-sn-glycero-3-phosphocholine + CoA (RHEA:23992)
General form of 2 reaction(s):
- 1-O-octadecyl-sn-glycero-3-phosphocholine + acetyl-CoA = 1-O-octadecyl-2-acetyl-sn-glycero-3-phosphocholine + CoA (RHEA:37699)
- 1-O-hexadecyl-sn-glycero-3-phosphocholine + acetyl-CoA = 1-O-hexadecyl-2-acetyl-sn-glycero-3-phosphocholine + CoA (RHEA:37719)

Enzymes curated in Swiss-Prot (10 proteins, 6 organisms):
- Homo sapiens (Human): LPCAT2, Lysophosphatidylcholine acyltransferase 2 (Q7L5N7; experimental; PMID:17182612); LPCAT1, Lysophosphatidylcholine acyltransferase 1 (Q8NF37; by similarity)
- Mus musculus (Mouse): Lpcat1, Lysophosphatidylcholine acyltransferase 1 (Q3TFD2; experimental; PMID:18285344); Lpcat2, Lysophosphatidylcholine acyltransferase 2 (Q8BYI6; experimental; PMID:17182612, PMID:18285344)
- Danio rerio (Zebrafish) (Brachydanio rerio): lpcat1, Lysophosphatidylcholine acyltransferase 1 (Q1LWG4; by similarity); lpcat2, Lysophosphatidylcholine acyltransferase 2 (Q502J0; by similarity)
- Rattus norvegicus (Rat): Lpcat2, Lysophosphatidylcholine acyltransferase 2 (P0C1Q3; by similarity); Lpcat1, Lysophosphatidylcholine acyltransferase 1 (Q1HAQ0; by similarity)
- Xenopus laevis (African clawed frog): lpcat4, Lysophospholipid acyltransferase LPCAT4 (Q6DCK1)
- Xenopus tropicalis (Western clawed frog) (Silurana tropicalis): lpcat4, Lysophospholipid acyltransferase LPCAT4 (Q28C60)

Literature: PMID:7430122, PMID:18156367, PMID:21498505, PMID:20363836, PMID:17182612, PMID:16704971, PMID:18458083
